GABRR1
Organism: Homo sapiens
Protein name: Gamma-aminobutyric acid receptor subunit rho-1

Ligands in cell-cell communication lists:
- gamma-Aminobutyric acid: listed by MetaLinksDB; metabolite activation; score 971